Pathway figure: The PI3K–Akt–TSC–TOR pathway and feedback regulation of insulin/IGF-I signaling
Paper: Balancing Akt with S6K. Brendan D. Manning. J Cell Biol. 2004 Nov 8;167(3):399-403. PMC2172491, F1
Text mining of the figure suggests these Homo sapiens genes: INS, BAD, EIF4E

Caption: Model of the PI3K–Akt–TSC–TOR pathway and feedback regulation of insulin/IGF-I signaling. (A) Under normal conditions, insulin/IGF-I engagement of the insulin or IGF-I receptor (IR) leads to Tyr phosphorylation of IRS proteins and subsequent recruitment and activation of PI3K. PI3K activity leads to activation of Akt, which phosphorylates and inhibits many downstream substrates, including BAD, FOXO transcription factors, GSK3, and tuberin (TSC2). Through these and other targets, Akt activity stimulates glucose uptake and cell growth and proliferation, and inhibits apoptosis. Akt-directed phosphorylation of tuberin relieves its inhibition of TOR, via activation of the small G protein Rheb (not depicted). TOR activation by this pathway requires the presence of nutrients and results in activation of S6K and inhibition of 4E-BP1. S6K phosphorylates the ribosomal S6 protein (not depicted) and can feedback and inhibit IRS proteins (see S6K1: closing the loop section for details). Inhibition of 4E-BP1 relieves its inhibition of the translation initiation factor eIF4E. (B) Under atypical conditions of constitutive TOR activation, arising from chronic insulin/IGF-I exposure, excess nutrients (e.g., amino acids [AAs] and free fatty acids [FFAs]), inflammatory cytokines, or genetic loss of specific tumor suppressor genes, such as TSC2 (encoding tuberin), aberrantly high S6K activity shuts down insulin/IGF-I signaling. Therefore, although this unregulated TOR activity leads to constitutive eIF4E activation, it leads to insulin/IGF-I resistance through down-regulation of IRS protein function. This feedback inhibition prevents Akt-mediated glucose uptake and regulation of its downstream substrates. Dashed versus solid lines represent hypothetical signal strength.
